Heme-binding protein 1 (gene HEBP1, UniProt Q9NRV9, HMDBP08654, locus 12p13.1); also called p22HBP

Organism: Homo sapiens
Location: Cytoplasm
General function: Involved in circadian rhythm
Specific function: May act in the binding of free porphyrinogens that may be present in the cell and thus facilitate removal of these potentially toxic compound. Binds with a high affinity to one molecule of heme or porphyrins. It binds metalloporphyrins, free porphyrins and N-methylprotoporphyrin with similar affinities
Domains: SOUL (PF04832)

Associated metabolites
Heme

References
PMID 14702039, PMID 15489334, PMID 10640688, PMID 12413491